Automatic matches of the figure's words to Homo sapiens gene names (unchecked): CLK2, GSK3B, FOXC1, APC, CTNNB1, STAT3

Caption: Wnt/β‐catenin signalling pathway in OA‐FLS inflammation. FoxC1, a target gene of miR‐200a‐3p, promoted human OA‐FLS proliferation, pro‐inflammatory cytokine and catabolic enzymes expression by elevated β‐catenin production. IL‐1β inhibited miR‐200a‐3p enhanced the effects of FoxC1 in human OA‐FLS. XAV‐939, a small‐molecule inhibitor of Wnt pathway, reduced proliferation and I collagen levels of OA‐FLS. Lorecivivint, a small‐molecule Wnt pathway inhibitor, declined pro‐inflammatory cytokines by inhibiting NF‐κB and STAT3 phosphorylation through reduced CLK2 and DYRK1A production in human OA‐FLS. LRP5/6: Lipoprotein receptor‐associated protein; GSK3β: Glycogen synthase kinase 3β; CK1: Casein kinase 1; APC: Adenomatous polyposis coli; LEF/TCF: Lymphoid enhancer factor/T‐cell; CLK2: CDC‐like kinase 2; DYRK1A: Dual‐specificity tyrosine phosphorylation‐regulated kinase 1A
Paper: The emerging role of fibroblast‐like synoviocytes‐mediated synovitis in osteoarthritis: An update. Dafei Han, et al. J Cell Mol Med. 2020 Sep;24(17):9518-9532. PMC7520283, F4
Pathway figure: Wnt/B‐catenin signalling pathway in OA‐FLS inflammation
